Pathway figure: Vitamin D3-driven signals for myeloid cell differentiation - Implications for differentiation therapy
Paper: Vitamin D3-driven signals for myeloid cell differentiation - Implications for differentiation therapy. Philip J Hughes, et al. Leuk Res. ;34(5):553-565. PMC2847023, F3
Possible Homo sapiens genes, matched automatically to the figure's text: VDR, EBP, CD14
Possible Mus musculus genes, matched automatically to the figure's text: ras, Vdr, gs, Gs, Ebp, Cd14

Caption: At later stages of 1,25(OH)2D3-induced monocytic differentiation there is increased expression of the transcription factor C/EBPβ. C/EBPβ is then phosphorylated and translocates to the cell nucleus, where it regulates many differentiation-related genes. Activation of the Ras-Raf-ERK1 signal transduction pathway may contribute to increases in the cyclic dependent kinase inhibitors p21CIP-1/waf-1 and p27KIP-1, which causes cell cycle arrest. Activated Akt (pAkt) may inhibit the activation of ERK by binding to Raf. Increases in the cyclic dependent kinase inhibitors appear to be reversed by high levels of either miR-181a.
